Curated chemical-gene interactions, Comparative Toxicogenomics Database
Organism: Mus musculus

The compound results in increased expression of protein:
- Il6 (PMID 28003376)

The compound results in increased secretion of protein:
- Il6 (PMID 22916010)

The compound results in increased activity of protein:
- Tlr7 (PMID 28003376)

Interactions in context:
- LGMN gene mutant form inhibits the reaction [the compound results in increased secretion of IL6 protein] (PMID 22916010)
- Protein Kinase Inhibitors inhibits the reaction [the compound results in increased expression of IL6 protein] (PMID 28003376)

Effects on cell and tissue processes:
- the compound results in decreased positive regulation of inflammatory response, in Liver (PMID 28422377)
- [the compound results in decreased positive regulation of inflammatory response] which results in decreased expression of IL6 protein, in Liver (PMID 28422377)
- [the compound results in decreased positive regulation of inflammatory response] which results in decreased expression of JUN protein, in Liver (PMID 28422377)
- [the compound results in decreased positive regulation of inflammatory response] which results in decreased expression of JUN protein modified form, in Liver (PMID 28422377)
- [the compound results in decreased positive regulation of inflammatory response] which results in decreased expression of MAPK8 protein, in Liver (PMID 28422377)
- [the compound results in decreased positive regulation of inflammatory response] which results in decreased expression of MAPK8 protein modified form, in Liver (PMID 28422377)
- [the compound results in decreased positive regulation of inflammatory response] which results in decreased expression of MAPK9 protein, in Liver (PMID 28422377)
- [the compound results in decreased positive regulation of inflammatory response] which results in decreased expression of MAPK9 protein modified form, in Liver (PMID 28422377)
- [the compound results in decreased positive regulation of inflammatory response] which results in decreased positive regulation of reactive oxygen species biosynthetic process, in Liver (PMID 28422377)
- Protein Kinase Inhibitors inhibits the reaction [the compound results in increased positive regulation of interferon-alpha production], in Kidney (PMID 28003376)

Compound: gardiquimod (MeSH C546771)
